N-((5-((2-amino-4-oxo-4,7-dihydro-3H-pyrrolo(2,3-d)pyrimidin-6-yl)propyl)thiophen-2-yl)carbonyl)glutamic acid
Homo sapiens, Comparative Toxicogenomics Database, MeSH C568952

N-((5-((2-amino-4-oxo-4,7-dihydro-3H-pyrrolo(2,3-d)pyrimidin-6-yl)propyl)thiophen-2-yl)carbonyl)glutamic acid results in increased activity of protein:
- SLC46A1 (PMID 21879757)

Interactions in context:
- Folic Acid inhibits the reaction [FOLR1 protein results in increased susceptibility to N-((5-((2-amino-4-oxo-4,7-dihydro-3H-pyrrolo(2,3-d)pyrimidin-6-yl)propyl)thiophen-2-yl)carbonyl)glutamic acid] (PMID 21879757)
- FOLR1 protein results in increased susceptibility to N-((5-((2-amino-4-oxo-4,7-dihydro-3H-pyrrolo(2,3-d)pyrimidin-6-yl)propyl)thiophen-2-yl)carbonyl)glutamic acid (PMID 21879757)
- N-((5-((2-amino-4-oxo-4,7-dihydro-3H-pyrrolo(2,3-d)pyrimidin-6-yl)propyl)thiophen-2-yl)carbonyl)glutamic acid inhibits the reaction [Folic Acid binds to FOLR1 protein] (PMID 21879757)
- Folic Acid inhibits the reaction [FOLR2 protein results in increased susceptibility to N-((5-((2-amino-4-oxo-4,7-dihydro-3H-pyrrolo(2,3-d)pyrimidin-6-yl)propyl)thiophen-2-yl)carbonyl)glutamic acid] (PMID 21879757)
- FOLR2 protein results in increased susceptibility to N-((5-((2-amino-4-oxo-4,7-dihydro-3H-pyrrolo(2,3-d)pyrimidin-6-yl)propyl)thiophen-2-yl)carbonyl)glutamic acid (PMID 21879757)
- N-((5-((2-amino-4-oxo-4,7-dihydro-3H-pyrrolo(2,3-d)pyrimidin-6-yl)propyl)thiophen-2-yl)carbonyl)glutamic acid inhibits the reaction [Folic Acid binds to FOLR2 protein] (PMID 21879757)
- [SLC46A1 protein results in increased susceptibility to N-((5-((2-amino-4-oxo-4,7-dihydro-3H-pyrrolo(2,3-d)pyrimidin-6-yl)propyl)thiophen-2-yl)carbonyl)glutamic acid] which results in decreased activity of GART protein (PMID 21879757)
- N-((5-((2-amino-4-oxo-4,7-dihydro-3H-pyrrolo(2,3-d)pyrimidin-6-yl)propyl)thiophen-2-yl)carbonyl)glutamic acid affects the reaction [SLC19A1 protein results in increased transport of Methotrexate] (PMID 21879757)
- N-((5-((2-amino-4-oxo-4,7-dihydro-3H-pyrrolo(2,3-d)pyrimidin-6-yl)propyl)thiophen-2-yl)carbonyl)glutamic acid inhibits the reaction [SLC46A1 protein results in increased uptake of Methotrexate] (PMID 21879757)
- SLC46A1 protein results in increased susceptibility to N-((5-((2-amino-4-oxo-4,7-dihydro-3H-pyrrolo(2,3-d)pyrimidin-6-yl)propyl)thiophen-2-yl)carbonyl)glutamic acid (PMID 21879757)
- [SLC46A1 protein results in increased susceptibility to N-((5-((2-amino-4-oxo-4,7-dihydro-3H-pyrrolo(2,3-d)pyrimidin-6-yl)propyl)thiophen-2-yl)carbonyl)glutamic acid] which results in decreased chemical synthesis of Adenosine Triphosphate (PMID 21879757)

Effects on cell and tissue processes:
- Adenosine inhibits the reaction [[SLC46A1 protein results in increased susceptibility to N-((5-((2-amino-4-oxo-4,7-dihydro-3H-pyrrolo(2,3-d)pyrimidin-6-yl)propyl)thiophen-2-yl)carbonyl)glutamic acid] which results in decreased cell population proliferation], in CHO Cells (PMID 21879757)
- Aminoimidazole Carboxamide inhibits the reaction [[SLC46A1 protein results in increased susceptibility to N-((5-((2-amino-4-oxo-4,7-dihydro-3H-pyrrolo(2,3-d)pyrimidin-6-yl)propyl)thiophen-2-yl)carbonyl)glutamic acid] which results in decreased cell population proliferation], in CHO Cells (PMID 21879757)
- Folic Acid inhibits the reaction [N-((5-((2-amino-4-oxo-4,7-dihydro-3H-pyrrolo(2,3-d)pyrimidin-6-yl)propyl)thiophen-2-yl)carbonyl)glutamic acid results in decreased cell population proliferation], in KB Cells (PMID 21879757)
- [FOLR1 protein results in increased susceptibility to N-((5-((2-amino-4-oxo-4,7-dihydro-3H-pyrrolo(2,3-d)pyrimidin-6-yl)propyl)thiophen-2-yl)carbonyl)glutamic acid] which results in decreased cell population proliferation, in CHO Cells (PMID 21879757)
- [FOLR2 protein results in increased susceptibility to N-((5-((2-amino-4-oxo-4,7-dihydro-3H-pyrrolo(2,3-d)pyrimidin-6-yl)propyl)thiophen-2-yl)carbonyl)glutamic acid] which results in decreased cell population proliferation, in CHO Cells (PMID 21879757)
- N-((5-((2-amino-4-oxo-4,7-dihydro-3H-pyrrolo(2,3-d)pyrimidin-6-yl)propyl)thiophen-2-yl)carbonyl)glutamic acid results in decreased cell population proliferation, in KB Cells (PMID 21879757)
- N-((5-((2-amino-4-oxo-4,7-dihydro-3H-pyrrolo(2,3-d)pyrimidin-6-yl)propyl)thiophen-2-yl)carbonyl)glutamic acid results in decreased cell population proliferation, in Ovary, Cell Line, Tumor (PMID 21879757)
- [SLC46A1 protein results in increased susceptibility to N-((5-((2-amino-4-oxo-4,7-dihydro-3H-pyrrolo(2,3-d)pyrimidin-6-yl)propyl)thiophen-2-yl)carbonyl)glutamic acid] which results in decreased cell population proliferation, in CHO Cells (PMID 21879757)
